Curated chemical-gene interactions, Comparative Toxicogenomics Database
Organism: Rattus norvegicus

Interactions in context:
- NNAT protein results in decreased susceptibility to the compound (PMID 12101027)
- the compound inhibits the reaction [SLC17A7 protein results in increased uptake of Excitatory Amino Acid Agents] (PMID 15860731)
- the compound promotes the reaction [SLC18A2 protein results in increased uptake of Serotonin] (PMID 18287335)

Effects on cell and tissue processes:
- the compound results in decreased cellular metabolic process, in PC12 Cells (PMID 33309997)
- the compound affects maintenance of cell number, in PC12 Cells (PMID 33309997)
- the compound affects regulation of membrane potential (PMID 16142924)
- the compound results in decreased regulation of mitochondrial membrane potential, in PC12 Cells (PMID 33309997)

Compound: Valinomycin (MeSH D014634)
